diacylglycerolhomoserine (18:1(9Z)/18:1(9Z)) (cpd30256) in ModelSEED biochemistry

Formed in:
- S-Adenosyl-L-methionine + 1,2-Diacyl-sn-glycerol (1,2-di-(9Z)-octadecenoyl, 18:1(9Z)/18:1(9Z)) <=> H+ + 5-Methylthioadenosine + diacylglycerolhomoserine (18:1(9Z)/18:1(9Z)) (rxn34846)
Consumed in:
- 3 S-Adenosyl-L-methionine + diacylglycerolhomoserine (18:1(9Z)/18:1(9Z)) <=> 3 S-Adenosyl-homocysteine + 3 H+ + diacylglyceryl-N,N,N-trimethylhomoserine (18:1(9Z)/18:1(9Z)) (rxn35140)